Emerging role of ferroptosis in intestinal disease
The emerging role of ferroptosis in intestinal disease. Shu Xu, et al. Cell Death Dis. 2021 Apr;12(4):289. PMC7969743, F3

p53 plays a dual role in the regulation of ferroptosis through transcriptional or posttranslational mechanisms in different contexts. On one hand, p53 induces ferroptosis through inhibition of SLC7A11 or upregulation of GSL2 and SAT1–ALOX pathway. On the other hand, p53 also inhibits ferroptosis through inhibition of DPP4 activity or by the transcriptional activation of CDKN1A/p21. ALOX arachidonate lipoxygenase, CDKN1A cyclin-dependent kinase inhibitor 1 A, DPP4 dipeptidyl-peptidase-4, GLS2 glutaminase 2, GSH glutathione, NOX1 NADPH oxidase 1, ROS reactive oxygen species, SAT1 spermidine/spermine N1-acetyltransferase 1, SLC7A11 solute carrier family 7 member 11.

Text mining of the figure suggests these Homo sapiens genes: DPP4, NOX1, CDKN1A, SAT1, SLC7A11, GLS2
